# Alkaline phosphatase, tissue-nonspecific isozyme (gene ALPL, UniProt P05186, HMDBP00096, locus 1p36.12); also called AP-TNAP, Alkaline phosphatase liver/bone/kidney isozyme, TNSALP

Organism: Homo sapiens
EC: 3.1.3.1, 3.9.1.1, 3.1.3.75
Location: Cell membrane; Lipid-anchor; GPI-anchor
General function: Involved in catalytic activity
Specific function: This isozyme may play a role in skeletal mineralization.
Domains: Alk_phosphatase (PF00245)

## Reactions
A phosphate monoester + Water = an alcohol + Phosphate (experimental data)
reaction R03024 (experimental data)
reaction R04620 (experimental data)

## Pathways
Folate biosynthesis (map00790); Hypophosphatasia (SMP00503); Vitamin B6 Metabolism (SMP00017)

## Associated metabolites
Magnesium; Dihydroneopterin triphosphate; 4-Nitrophenol; Phosphate; Dihydroxyacetone phosphate; Dihydroxyacetone; Water; 7,8-Dihydroneopterin; Propyl alcohol; 1-Butanol; Isobutanol; 1-Pentanol; 1-Hexanol; Isopropyl alcohol; Amifostine (PMID 8783662); 4-Nitrophenyl phosphate

## Gene Ontology
Biological process: response to antibiotic; response to vitamin D; response to glucocorticoid stimulus; developmental process involved in reproduction; response to lipopolysaccharide; skeletal system development; cellular response to organic cyclic compound; cementum mineralization
Cellular component: integral to membrane; extracellular space; plasma membrane; anchored to membrane
Function: catalytic activity; hydrolase activity, acting on ester bonds; hydrolase activity; phosphoric ester hydrolase activity; phosphatase activity
Molecular function: alkaline phosphatase activity; pyrophosphatase activity; metal ion binding
Process: metabolic process

## References
PMID 19159218, PMID 15489334, PMID 16710414, PMID 1458595, PMID 3532105, PMID 3165380, PMID 2928120, PMID 9747027, PMID 3954357, PMID 14517339, PMID 16602701, PMID 3174660, PMID 1409720, PMID 8406453, PMID 7833929, PMID 8954059, PMID 9781036, PMID 9452105, PMID 10332035, PMID 10094560, PMID 10834525, PMID 10679946, PMID 10690885, PMID 11745997, PMID 11479741, PMID 11438998, PMID 11760847, PMID 11834095, PMID 11999978, PMID 11855933, PMID 12815606, PMID 12920074, PMID 15135428, PMID 15694177